# cytosolic carboxypeptidase protein 5
KEGG ortholog K23438
Symbol: AGBL5, CCP5
EC: 3.4.17.24

Diseases
Retinitis pigmentosa (H00527)

Functional classification
KEGG Orthology (KO) > Brite Hierarchies > Protein families: metabolism > Peptidases and inhibitors
Enzymes > 3. Hydrolases > 3.4  Acting on peptide bonds (peptidases) > 3.4.17  Metallocarboxypeptidases > 3.4.17.24  tubulin-glutamate carboxypeptidase
Peptidases and inhibitors > Metallo peptidases > Family M14: carboxypeptidase A family

Genes in model organisms
Homo sapiens (human): AGBL5
Mus musculus (house mouse): Agbl5
Rattus norvegicus (rat): Agbl5
Danio rerio (zebrafish): agbl5

References
Kalinina E et al. A novel subfamily of mouse cytosolic carboxypeptidases. FASEB J 21:836-50 (2007) PMID:17244818
